Causal activity model. Organism: Danio rerio.

1. activity of pdx1 [mutant phenotype: PMID 34831487]
   is causally upstream of or within photoreceptor cell maintenance [mutant phenotype: PMID 34831487]

2. activity of pdx1 [mutant phenotype: PMID 34831487]
   is causally upstream of or within eye photoreceptor cell differentiation [mutant phenotype: PMID 34831487]
Other statements:
- eye photoreceptor cell differentiation
- molecular_function
- pdx1

Gene products: pdx1

Model: Eye photoreceptor cell differentiation enabled by pdx1 Drer